Organism: Mus musculus
Source: PhosphoSitePlus regulatory sites

Modified sites with a known effect (3):
- S274 phosphorylation: ILHQRIHsGEKPYGC | function: molecular association, regulation | process: cell differentiation, inhibited; transcription, inhibited | other binding: DNA (disrupted) | note: regulates oligodendrocyte differentiation and CNS myelination | PMID 29786073
- T302 phosphorylation: VQHQRVHtGEKPYKC | function: molecular association, regulation | process: cell differentiation, inhibited; transcription, inhibited | other binding: DNA (disrupted) | note: regulates oligodendrocyte differentiation and CNS myelination; mediates the expression of Sox10 and Myrf;   oligodendrocyte differentiation and myelination | PMID 29786073; 29791837
- T330 phosphorylation: INHQRIHtGEKPYEC | function: molecular association, regulation | process: cell differentiation, inhibited; transcription, inhibited | other binding: DNA (disrupted) | note: regulates oligodendrocyte differentiation and CNS myelination; mediates the expression of Sox10 and Myrf;   oligodendrocyte differentiation and myelination | PMID 29786073; 29791837

Protein: Zfp24 (zinc finger protein 24)
Protein type: C2H2-type zinc finger protein; DNA-binding; Transcription factor
UniProt: Q91VN1
